# PHAX
Organism: Homo sapiens
Identifier: Q9H814
Protein name: Phosphorylated adapter RNA export protein

Regulation collected from pathway and interaction resources:
ATM (Serine-protein kinase ATM) acts on PHAX [SPIKE; PMID 17525332]
Signalling regulators without a cited paper, each activates PHAX: BUB1, CSNK2A1, PRKACA, RAF1 [PhosphoNetworks, Wang]; DYRK4, FGFR4, HIPK4 [Wang]

Intercellular roles and location: intracellular